Organism: Uncinocarpus reesii (strain UAMH 1704) (Gymnoascus siglerae)

Member: Ubiquinone biosynthesis protein COQ4, mitochondrial, gene COQ4, UniProt C4JE58, EC 4.1.1.130
  a 4-hydroxy-3-methoxy-5-(all-trans-polyprenyl)benzoate + H(+) = a 2-methoxy-6-(all-trans-polyprenyl)phenol + CO2 [RHEA:81179]
  Cofactors: Zn(2+)
  Location: Mitochondrion inner membrane; Peripheral membrane protein; Matrix side
  Function: Lyase that catalyzes the C1-decarboxylation of 4-hydroxy-3-methoxy-5-(all-trans-polyprenyl)benzoic acid into 2-methoxy-6-(all-trans-polyprenyl)phenol during ubiquinone biosynthesis.
  Evidence for the pathway: by sequence model

Pathway: ubiquinone biosynthesis (cofactor biosynthesis) in Uncinocarpus reesii (strain UAMH 1704) (Gymnoascus siglerae).
